Reaction: Tetracenomycin F1 <-> Decarboxytetracenomycin F1 (SABIO-RK)
Pathways: Biosynthesis of type II polyketide products
KEGG Reaction: R06707